Organism: Arabidopsis thaliana
Source: PlantGSEA

Genes (19):
- APX6 (ascorbate peroxidase 6)
- AT1G12250 (Pentapeptide repeat-containing protein)
- AT2G44920 (Tetratricopeptide repeat (TPR)-like superfamily protein)
- AT3G63510 (FMN-linked oxidoreductases superfamily protein)
- AT4G18670 (Leucine-rich repeat (LRR) family protein)
- AT4G19500 (nucleoside-triphosphatase/transmembrane receptor/nucleotide binding/ATP binding protein)
- AT5G12940 (Leucine-rich repeat (LRR) family protein)
- BAM5 (beta-amylase 5)
- CH1 (Pheophorbide a oxygenase family protein with Rieske 2Fe-2S domain-containing protein)
- CYTC6A (Cytochrome c)
- EXPA11 (expansin 11)
- EXPA16 (expansin A16)
- EXPA4 (expansin A4)
- NIT4 (nitrilase 4)
- PDE329 (calcium homeostasis regulator)
- PP2-A1 (phloem protein 2-A1)
- PSAE-2 (photosystem I subunit E-2)
- PSBTN (photosystem II subunit T)
- STN8 (Protein kinase superfamily protein)

Set: KEMPEMA_SLWF-2-3-INSTAR-FEEDING_DN
Down-responsive to SLWF second- and third-instar feeding (Table 1 PubmedID:17189325)
Collection: Literature
